Organism: Saccharomyces cerevisiae (strain ATCC 204508 / S288c) (Baker's yeast)

Sub-pathway: alpha-D-mannose 1-phosphate from D-fructose 6-phosphate
Step 1 of 2: Mannose-6-phosphate isomerase, gene PMI40 (YER003C), UniProt P29952, EC 5.3.1.8
  D-mannose 6-phosphate = D-fructose 6-phosphate [RHEA:12356]
  Cofactors: Zn(2+)
  Regulation: Can be inhibited by an excess of zinc.
  Location: Cytoplasm
  Function: Involved in the synthesis of the GDP-mannose and dolichol-phosphate-mannose required for a number of critical mannosyl transfer reactions.
Step 2 of 2: Phosphomannomutase, gene SEC53 (YFL045C), UniProt P07283, EC 5.4.2.8
  D-mannose 6-phosphate => alpha-D-mannose 1-phosphate [RHEA:11140] PMID:3288631
  Location: Cytoplasm
  Evidence for the pathway: curator inference (PMID:3288631)

Sub-pathway: GDP-alpha-D-mannose from alpha-D-mannose 1-phosphate (GTP route)
Step 1 of 1: Mannose-1-phosphate guanyltransferase, gene PSA1 (YDL055C), UniProt P41940, EC 2.7.7.13
  alpha-D-mannose 1-phosphate + GTP + H(+) = GDP-alpha-D-mannose + diphosphate [RHEA:15229] PMID:9195935
  Location: Cytoplasm
  Evidence for the pathway: experimental (PMID:9195935)

Pathway: GDP-alpha-D-mannose biosynthesis (nucleotide-sugar biosynthesis) in Saccharomyces cerevisiae (strain ATCC 204508 / S288c) (Baker's yeast).
